# References for The Putative K+ Channel Protein (K+Ch) Family (TC 9.B.310)

Greiner, T., A. Moroni, J.L. Van Etten, and G. Thiel. (2018). Genes for Membrane Transport Proteins: Not So Rare in Viruses. Viruses 10:.